SynGO synapse annotation of Slitrk5
Organism: Rattus norvegicus
Type: Gene Ontology causal activity model
Rationale: Figure 4: Immunostaining of primary striatal rat neurons, infected with Flag-Slitrk5 lentivirus and transfected with PSD95 fused to mCherry, showed co-localization of Slitrk5 and PSD95 (DLG4) in synaptic puncta. Resolution of imaging was too low to further elucidate subcellular localization.. Experimental description: M&M: "Figure 4: Immunostaining of primary striatal rat neurons"
Gene products: Slitrk5

Annotated activities:
1. activity of Slitrk5 [cell-based assay, confocal microscopy, over expression analysis: PMID 20418887]
   occurs in: synapse (part of glutamatergic synapse (part of striatum)) [PMID 20418887]